lipoate biosynthesis and incorporation I

Organisms with evidence: Arabidopsis thaliana
Source: PlantCyc 17.0

Reactions in order:
1. an octanoyl-[acp] + a [lipoyl-carrier protein]-L-lysine => a [lipoyl-carrier protein] N6-octanoyl-L-lysine + ACP + H+ (EC 2.3.1.181; RXN0-947)
   no enzyme is linked to this step in the database
2. 2 S-adenosyl-L-methionine + a [lipoyl-carrier protein] N6-octanoyl-L-lysine + an [Fe-S] cluster scaffold protein carrying a [4Fe-4S]+2 cluster + 6 H+ + 2 reduced ferredoxin [iron-sulfur] cluster => a [lipoyl-carrier protein]-N6-[(R)-dihydrolipoyl]-L-lysine + 2 5'-deoxyadenosine + 2 L-methionine + an [Fe-S] cluster scaffold protein + 2 S2- + 4 Fe2+ + 2 oxidized ferredoxin [iron-sulfur] cluster (EC 2.8.1.8; RXN0-949)
   enzyme: lipoic acid synthase [Arabidopsis thaliana], encoded by AT2G20860

Genes (1): AT2G20860

Identifier: PWY0-501
Pathway class: Lipoate Biosynthesis and Salvage
References: PMID 9536062, 17464574, 12062419, 1988450, 10671542

Summary:
In Arabidopsis, elements of the pathway for lipoate biosynthesis appear to be present in both chloroplasts and mitochondria [PMID 12062419]. Lipoate synthase is found in both of these organelles [PMID 9808738, 12062419]. There is also evidence that octanoyl-ACP is produced in spinach [PMID 1988450] and pea [PMID 10671542].
